Pathway: lipoprotein biosynthesis (signal peptide cleavage)
Organism: Pelagibacter ubique (strain HTCC1062)

Class: Protein modification

Member: Lipoprotein signal peptidase, gene lspA (SAR11_0157), UniProt Q4FPB0, EC 3.4.23.36
  Release of signal peptides from bacterial membrane prolipoproteins. Hydrolyzes -Xaa-Yaa-Zaa-|-(S,diacylglyceryl)Cys-, in which Xaa is hydrophobic (preferably Leu), and Yaa (Ala or Ser) and Zaa (Gly or Ala) have small, neutral side chains.
  Location: Cell inner membrane; Multi-pass membrane protein
  Evidence for the pathway: by sequence model
